# f2r
Organism: Homo sapiens
Source: HGNC, functional category of intercellular communication
Parent category: receptor

Members (4):
1. F2R, F2RL1, F2RL2, F2RL3